Organism: Mus musculus
Source: PhosphoSitePlus regulatory sites

Modified sites with a known effect (3):
- T180 phosphorylation: RHTDDEMtGYVATRW | domain Pkinase | function: molecular association, regulation; phosphorylation; enzymatic activity, induced | process: cell cycle regulation; carcinogenesis, inhibited; cell growth, inhibited; apoptosis, induced; cell motility, inhibited; transcription, induced; signaling pathway regulation; transcription, altered; cell growth, induced | protein binding: PKCZ (induced) | PMID 10867029; 12032135; 15665819; 15975986; 16648139; 18669639; 19109253; 19324872; 21847090; 25098293; 26517532; 33239420; 34560245; 35112724; 35637461; 36310322; 36642184
- Y182 phosphorylation: TDDEMTGyVATRWYR | domain Pkinase | function: molecular association, regulation; protein conformation; phosphorylation; enzymatic activity, induced | process: cell cycle regulation; carcinogenesis, inhibited; cell growth, inhibited; apoptosis, induced; cell motility, inhibited; transcription, induced; signaling pathway regulation; transcription, altered; cell growth, induced; cell differentiation, induced | protein binding: PKCZ (induced) | PMID 10867029; 12032135; 15665819; 15975986; 16648139; 18669639; 19109253; 21847090; 25098293; 26517532; 33239420; 33798451; 34560245; 35112724; 35637461; 36310322; 36642184
- Y323 phosphorylation: DEPVADPyDQSFESR | function: activity, induced; protein conformation; enzymatic activity, induced | process: cell cycle regulation; cell growth, induced; signaling pathway regulation | note: decreased IFN-gamma production in TCR-activated p38-alpha Y322F cells;  ; in vitro; proliferation of p38-alpha Y322F  T cells stimulated with anti-CD3/CD28, but not with PMA and ionomycin is delayed; dopaminergic neuronal cell death; p38 pathway activation, Induce T cell proliferation and Th Skewing, reduce autoimmunity and inflammation | PMID 19011223; 19324872; 21715315; 26517532

Protein: Mapk14 (mitogen-activated protein kinase 14)
Protein type: EC 2.7.11.24; KINASE; Kinase, protein; Protein kinase, CMGC; Protein kinase, Ser/Thr (non-receptor)
UniProt: P47811
